Text mining of the figure suggests these Homo sapiens genes: JAG1, NOTCH2, NOTCH4, NOTCH1, NOTCH3, CSHL1

Caption: The diagram illustrated that DARS-AS1/miR-628-5p/JAG1 axis promotes the proliferation of cervical cancer cells by activating Notch signaling pathway
Paper: DARS-AS1 accelerates the proliferation of cervical cancer cells via miR-628-5p/JAG1 axis to activate Notch pathway. Yihong Chen, et al. Cancer Cell Int. 2020;20:535. PMC7640441, F5
Pathway figure: Diagram illustrated that DARS-AS1/miR-628-5p/JAG1 axis promotes the proliferation of cervical cancer cells by activating Notch signaling pathway
